# Isoaspartate methyltransferases
Organism: Homo sapiens
Source: HGNC, mainclass

Members (3):
PCMT1, PCMTD1, PCMTD2